pentalenolactone biosynthesis

Source: MetaCyc pathway diagram

Identifier: PWY-6915

Processes:
1. (2E,6E)-farnesyl diphosphate => diphosphate + pentalenene
   catalysed by: PtlA
2. O2 + pentalenene + NADPH + H+ => H2O + pentalen-13-ol + NADP+
   catalysed by: PtlI; PntI
3. NADPH + O2 + H+ + pentalen-13-ol => 2 H2O + NADP+ + pentalen-13-al
   catalysed by: PntI; PtlI
4. pentalen-13-al + O2 + NADPH => 1-deoxypentalenate + H2O + NADP+
   catalysed by: PntI; PtlI
5. 2-oxoglutarate + 1-deoxypentalenate + O2 => 1-deoxy-11β-hydroxypentalenate + succinate + CO2
   catalysed by: PtlH; PntH
6. NAD+ + 1-deoxy-11β-hydroxypentalenate => 1-deoxy-11-oxopentalenate + H+ + NADH
   catalysed by: PenF; PtlF
7. NADPH + 1-deoxy-11-oxopentalenate + O2 + H+ => H2O + pentalenolactone D + NADP+
   catalysed by: PenE
8. 2-oxoglutarate + O2 + pentalenolactone D => pentalenolactone E + CO2 + succinate + H2O
   catalysed by: PenD
9. pentalenolactone E + 2-oxoglutarate + O2 => succinate + CO2 + pentalenolactone F
   catalysed by: PenD
10. O2 + 2 a reduced ferredoxin [iron-sulfur] cluster + 2 H+ + pentalenolactone F => 2 an oxidized ferredoxin [iron-sulfur] cluster + 2 H2O + pentalenolactone
   catalysed by: PenM
